Pathway figure: miR-93-directed down-regulation of DAB2 defines a novel oncogenic pathway in lung cancer
Paper: miR-93-directed down-regulation of DAB2 defines a novel oncogenic pathway in lung cancer. Liqin Du, et al. Oncogene. 2014 Aug 21;33(34):4307-4315. PMC4281941, F10
Candidate Homo sapiens genes, from OCR of the figure and alias matching: BCL2L11, SMAD7, ZBTB4, AICDA, SP7, E2F1, LATS2, VEGFA, DAB2, F3, PTEN, ITGB8, TP53INP1, CDKN1A

Caption: miR-93 targets multiple genes and DAB2 is a target of multiple miRNAs. Among the miRNAs that target DAB2, miR-93 plays the major role in down-regulating DAB2 expression in lung cancer cells. Reciprocally, DAB2 is the primary target that mediates the growth-promoting function of miR-93 in lung cancer cells. †, predicted interactions that have not been experimentally validated.
